Organism: Yersinia pseudotuberculosis serotype I (strain IP32953)

Member: tRNA-cytidine(32) 2-sulfurtransferase, gene ttcA (YPTB2254), UniProt Q66A78, EC 2.8.1.-
  cytidine(32) in tRNA + S-sulfanyl-L-cysteinyl-[cysteine desulfurase] + AH2 + ATP => 2-thiocytidine(32) in tRNA + L-cysteinyl-[cysteine desulfurase] + A + AMP + diphosphate + H(+) [RHEA:57048]
  Cofactors: Mg(2+), [4Fe-4S] cluster
  Location: Cytoplasm
  Evidence for the pathway: by sequence model
Member: Sulfur carrier protein TusA, gene tusA (YPTB0214), UniProt Q66FX1
  Location: Cytoplasm
  Function: Sulfur carrier protein involved in sulfur trafficking in the cell. Part of a sulfur-relay system required for 2-thiolation during synthesis of 2-thiouridine of the modified wobble base 5-methylaminomethyl-2-thiouridine (mnm(5)s(2)U) in tRNA. Interacts with IscS and stimulates its cysteine desulfurase activity. Accepts an activated sulfur from IscS, which is then transferred to TusD, and thus determines the direction of sulfur flow from IscS to 2-thiouridine formation. Also appears to be involved in sulfur transfer for the biosynthesis of molybdopterin.
  Evidence for the pathway: by sequence model

Pathway: tRNA modification in Yersinia pseudotuberculosis serotype I (strain IP32953).
